A compound

Properties
* Formula: C17H16N4O
* Exact mass: 292.1324
* Mol weight: 292.3351

Name of this compound: SB 206553
KEGG compound C11740

Cross-references
* PubChem: 13905
* ChEBI: 8977
* NIKKAJI: J689.934J
